C1c-C5a:N1a+*-*+O5a:C1a+C1b-C1a+C1b
KEGG reaction class RC00249 (atom-type changes at the reaction centre, the different atoms and the matched atoms)

## Substrate-product pairs
  Acetoacetyl-CoA / 3-Aminobutanoyl-CoA
  2-Amino-4-oxopentanoic acid / (2R,4S)-2,4-Diaminopentanoate
  (2R,5S)-2,5-Diaminohexanoate / 2-Amino-5-oxohexanoate

## Reactions
  (2R,4S)-2,4-Diaminopentanoate + H2O + NAD+ <=> 2-Amino-4-oxopentanoic acid + Ammonia + NADH + H+ (R04200)
  (2R,4S)-2,4-Diaminopentanoate + NADP+ + H2O <=> 2-Amino-4-oxopentanoic acid + NADPH + Ammonia + H+ (R04201)
  (2R,5S)-2,5-Diaminohexanoate + H2O + NAD+ <=> 2-Amino-5-oxohexanoate + Ammonia + NADH + H+ (R04687)
  (2R,5S)-2,5-Diaminohexanoate + H2O + NADP+ <=> 2-Amino-5-oxohexanoate + Ammonia + NADPH + H+ (R04688)
  3-Aminobutanoyl-CoA + 2-Oxoglutarate <=> Acetoacetyl-CoA + L-Glutamate (R11607)

## Pathways
  Lysine degradation (rn00310)
  D-Amino acid metabolism (rn00470)
  Metabolic pathways (rn01100)

## Orthologs
  3-aminobutanoyl-CoA transaminase [EC:2.6.1.111] (K21585)
  2,4-diaminopentanoate dehydrogenase [EC:1.4.1.12 1.4.1.26] (K21672)
